Pathway figure: RGS19 upregulates Nm23-H1/2 metastasis suppressors by transcriptional activation via the cAMP/PKA/CREB pathway
Paper: RGS19 upregulates Nm23-H1/2 metastasis suppressors by transcriptional activation via the cAMP/PKA/CREB pathway. Yuanjun Li, et al. Oncotarget. 2017 Sep 19;8(41):69945-69960. PMC5642529, Figure 7
Text mining of the figure suggests these Homo sapiens genes: PRKAR2A, PRKAR1A, ADCY2, CREB3, PRKAR2B, ADCY1, PRKAR1B, ATF2, ADCY3, ADCY5, PRKACG, NMUR1, NME1, PRKACA, ADCY6, CREB1, RGS19, CREM, PRKACB, ATF1, ADCY10, ADCY8, CREB3L4, ADCY4, CREB3L2, CREB3L1, CREB3L3, ADCY9, ADCY7, CREB5

Caption: As a GAP, RGS19 terminates the action of active GTP-bound Gαi, relieves the inhibition of adenylyl cyclase (AC) that produce cAMP. Elevation of intracellular cAMP level and the activation of PKA by agonists of Gs-coupled receptors, AC activator (forskolin) and cAMP analogues lead to phosphorylation of CREB, thus driving the expression of Nm23-H1/2. Endogenous or forskolin-induced Nm23-H1/2 protein expression can be suppressed by H-89 which inhibits PKA. Arrow with solid line, activation; blunted arrow, inhibition. CRE, cAMP responsive element; CREB, CRE-binding protein; P, phosphate; PKA, cAMP-dependent protein kinase.
